Relations between molecules in a Homo sapiens pathway from NCI Pathway Interaction Database (part 2 of 4).
Pathway Commons derived these pairs by rule from the database's reactions. Any PMIDs belong to those reactions, and may not test the pair.

Each of KIRREL1, NPHS1, NPHS2 changes the state of ARFGAP1 [PMID 1708307, 8125934, 8316840, 8903320, 9115251, 9388229 and 14 more]; CALM1, CALM2, CALM3 [PMID 1708307, 8125934, 8316840, 8903320, 9115251, 9398617 and 16 more]; CHN2 [PMID 1708307, 8125934, 8316840, 8903320, 9115251, 9398617 and 14 more]; HRAS [PMID 1379346, 1708307, 7637786, 7684828, 7828890, 8125934 and 44 more]; KRAS [PMID 1708307, 8125934, 8316840, 8903320, 9115251, 9398617 and 16 more]; NFATC2 [PMID 1708307, 8125934, 8316840, 8903320, 9115251, 9398617 and 14 more]; NRAS [PMID 1379346, 1708307, 8125934, 8316840, 8903320, 9115251 and 24 more]; PRKCA [PMID 1708307, 8125934, 8316840, 8319594, 8486706, 8903320 and 22 more]; PRKCB, PRKCG [PMID 1708307, 8125934, 8316840, 8319594, 8903320, 9115251 and 16 more]; PRKCD [PMID 1708307, 7935392, 8125934, 8316840, 8319594, 8903320 and 20 more]; PRKCE [PMID 1708307, 7737351, 8125934, 8316840, 8319594, 8486706 and 20 more]; PRKCH [PMID 1708307, 8125934, 8316840, 8319594, 8903320, 9115251 and 14 more]; PRKCQ [PMID 1708307, 3919143, 8125934, 8316840, 8319594, 8903320 and 20 more]; PRRT2 [PMID 1708307, 8125934, 8316840, 8903320, 9115251, 9398617 and 15 more]; RASGRP1 [PMID 1708307, 8125934, 8316840, 8903320, 9115251, 9398617 and 15 more]; RASGRP2 [PMID 1708307, 8125934, 8316840, 8903320, 9115251, 9398617 and 15 more]; RRAS [PMID 1708307, 8125934, 8316840, 8903320, 9115251, 9228027 and 22 more]; TRPC3 [PMID 1708307, 8125934, 8316840, 8903320, 9115251, 9398617 and 14 more].
KRAS changes the state of ABI1 [PMID 1652056, 7982920, 8052307, 9029085, 9307042, 9593664 and 38 more]; ABI2, WASF1 [PMID 1652056, 7982920, 8052307, 9029085, 9307042, 9593664 and 25 more]; ADAP1 [PMID 1652056, 7982920, 8052307, 9029085, 9307042, 9593664 and 24 more]; AKT1 [PMID 1652056, 7637810, 7982920, 8052307, 8524413, 8617294 and 63 more]; AKT2, AKT3 [PMID 1652056, 7982920, 8052307, 9029085, 9307042, 9512493 and 24 more]; APC, ARHGEF4 [PMID 1652056, 7982920, 8052307, 9029085, 9307042, 9593664 and 24 more]; ARAP3 [PMID 1652056, 7982920, 8052307, 9029085, 9307042, 9593664 and 24 more]; ARF6 [PMID 1652056, 7982920, 8052307, 9029085, 9307042, 9593664 and 27 more]; BRK1, CYFIP2, NCKAP1 [PMID 1652056, 7982920, 8052307, 9029085, 9307042, 9593664 and 35 more]; BTK, ITK [PMID 1652056, 7982920, 8052307, 9029085, 9307042, 9326591 and 24 more]; CYTH1 [PMID 1652056, 7982920, 8052307, 9029085, 9072969, 9307042 and 25 more]; CYTH2 [PMID 1652056, 7982920, 8052307, 9029085, 9072969, 9307042 and 27 more]; CYTH3 [PMID 1652056, 7982920, 8052307, 9029085, 9072969, 9307042 and 28 more]; DOK1 [PMID 1652056, 7982920, 8052307, 9029085, 9307042, 9593664 and 25 more]; EPS8, SOS1 [PMID 1652056, 7982920, 8052307, 9029085, 9307042, 9593664 and 29 more]; GAB1 [PMID 1652056, 7982920, 8052307, 9029085, 9307042, 9593664 and 28 more]; GSN [PMID 1652056, 7982920, 8052307, 8744948, 9029085, 9307042 and 24 more]; HRAS [PMID 1549362, 1652056, 2116237, 2121370, 2833817, 7637787 and 55 more]; MTOR [PMID 1652056, 7982920, 8052307, 9029085, 9307042, 9593664 and 28 more]; PDPK1 [PMID 1652056, 7982920, 8052307, 9029085, 9307042, 9593664 and 25 more]; PIK3CA [PMID 1652056, 7982920, 8052307, 9029085, 9307042, 9593664 and 23 more]; RAC1 [PMID 1652056, 7627555, 7982920, 8052307, 9029085, 9307042 and 67 more]; RHOA [PMID 10769020, 11336673, 11870224, 12356866, 12775584, 14528298 and 3 more]; SGK1 [PMID 1652056, 7982920, 8052307, 9029085, 9307042, 9593664 and 25 more]; VAV2 [PMID 1652056, 7982920, 8052307, 9029085, 9307042, 9438848 and 25 more]; WASF2 [PMID 1652056, 7982920, 8052307, 9029085, 9307042, 9593664 and 34 more].
LAT changes the state of ABI1 [PMID 1652056, 7982920, 8052307, 9029085, 9307042, 9593664 and 38 more]; ABI2, WASF1 [PMID 1652056, 7982920, 8052307, 9029085, 9307042, 9593664 and 25 more]; ADAP1 [PMID 1652056, 7982920, 8052307, 9029085, 9307042, 9593664 and 24 more]; AKT1 [PMID 1652056, 7637810, 7982920, 8052307, 8524413, 8617294 and 63 more]; AKT2, AKT3 [PMID 1652056, 7982920, 8052307, 9029085, 9307042, 9512493 and 24 more]; APC, ARHGEF4 [PMID 1652056, 7982920, 8052307, 9029085, 9307042, 9593664 and 24 more]; ARAP3 [PMID 1652056, 7982920, 8052307, 9029085, 9307042, 9593664 and 24 more]; ARF6 [PMID 1652056, 7982920, 8052307, 9029085, 9307042, 9593664 and 27 more]; ARFGAP1 [PMID 1708307, 8125934, 8316840, 8903320, 9115251, 9388229 and 15 more]; BRK1, CYFIP2, NCKAP1 [PMID 1652056, 7982920, 8052307, 9029085, 9307042, 9593664 and 35 more]; BTK, ITK [PMID 1652056, 7518558, 7982920, 8052307, 8629002, 8630736 and 29 more]; CALM1, CALM2, CALM3 [PMID 1708307, 8125934, 8316840, 8903320, 9115251, 9398617 and 17 more]; CHN2 [PMID 1708307, 8125934, 8316840, 8903320, 9115251, 9398617 and 15 more]; CYTH1 [PMID 1652056, 7982920, 8052307, 9029085, 9072969, 9307042 and 25 more]; CYTH2 [PMID 1652056, 7982920, 8052307, 9029085, 9072969, 9307042 and 27 more]; CYTH3 [PMID 1652056, 7982920, 8052307, 9029085, 9072969, 9307042 and 28 more]; DOK1 [PMID 1652056, 7982920, 8052307, 9029085, 9307042, 9593664 and 25 more]; EPS8, SOS1 [PMID 1652056, 7982920, 8052307, 9029085, 9307042, 9593664 and 29 more]; GAB1 [PMID 1652056, 7982920, 8052307, 9029085, 9307042, 9593664 and 28 more]; GSN [PMID 1652056, 7982920, 8052307, 8744948, 9029085, 9307042 and 24 more]; HRAS [PMID 1371879, 1377053, 1379346, 1549362, 1569084, 1652056 and 202 more]; KRAS [PMID 1371879, 1377053, 1569084, 1708307, 1721591, 1898771 and 118 more]; MTOR [PMID 1652056, 7982920, 8052307, 9029085, 9307042, 9593664 and 27 more]; NFATC2 [PMID 1708307, 8125934, 8316840, 8903320, 9115251, 9398617 and 15 more]; NRAS [PMID 1371879, 1377053, 1379346, 1569084, 1708307, 1721591 and 126 more]; PDPK1 [PMID 1652056, 7982920, 8052307, 9029085, 9307042, 9593664 and 25 more]; PIK3CA [PMID 1652056, 7982920, 8052307, 9029085, 9307042, 9593664 and 23 more]; PRKCA [PMID 1708307, 7612269, 8034732, 8125934, 8316840, 8319594 and 29 more]; PRKCB [PMID 1708307, 7612269, 8034732, 8125934, 8316840, 8319594 and 23 more]; PRKCD [PMID 1708307, 7499357, 7612269, 7935392, 8034732, 8125934 and 37 more].
Each of LAT, LCP2 changes the state of PRKCE [PMID 1708307, 7612269, 7737351, 8034732, 8125934, 8316840 and 28 more]; PRKCG [PMID 1708307, 8125934, 8316840, 8319594, 8903320, 9115251 and 17 more]; PRKCH [PMID 1708307, 8125934, 8316840, 8319594, 8903320, 9115251 and 15 more]; PRKCQ [PMID 1708307, 3919143, 7612269, 8034732, 8125934, 8316840 and 30 more]; PRRT2 [PMID 1708307, 8125934, 8316840, 8903320, 9115251, 9398617 and 16 more]; RAC1 [PMID 1652056, 7627555, 7982920, 8052307, 8990121, 9029085 and 84 more]; RASGRP1 [PMID 1708307, 7612269, 8034732, 8125934, 8316840, 8903320 and 24 more]; RASGRP2 [PMID 1708307, 7612269, 8034732, 8125934, 8316840, 8903320 and 24 more]; RRAS [PMID 1708307, 8125934, 8316840, 8903320, 9115251, 9228027 and 23 more]; SGK1 [PMID 1652056, 7982920, 8052307, 9029085, 9307042, 9593664 and 25 more]; TRPC3 [PMID 1708307, 7612269, 8034732, 8125934, 8316840, 8903320 and 22 more]; VAV2 [PMID 1652056, 7982920, 8052307, 9029085, 9307042, 9438848 and 25 more]; WASF2 [PMID 1652056, 7982920, 8052307, 9029085, 9307042, 9593664 and 34 more].
LCK changes the state of ABI1 [PMID 1374684, 1381348, 1652056, 2466336, 2833705, 7543144 and 163 more]; ABI2, WASF1 [PMID 1374684, 1381348, 1652056, 2466336, 2833705, 7543144 and 151 more]; ADAP1 [PMID 1652056, 7982920, 8052307, 9029085, 9307042, 9593664 and 24 more]; AKT1 [PMID 1374684, 1381348, 1652056, 2466336, 2833705, 7543144 and 186 more]; AKT2 [PMID 1374684, 1381348, 1652056, 2466336, 2833705, 7543144 and 152 more]; AKT3 [PMID 1374684, 1381348, 1652056, 2466336, 2833705, 7543144 and 147 more]; APC, ARHGEF4 [PMID 1652056, 7982920, 8052307, 9029085, 9307042, 9593664 and 24 more]; ARAP3 [PMID 1652056, 7982920, 8052307, 9029085, 9307042, 9593664 and 24 more]; ARF6 [PMID 1652056, 7982920, 8052307, 9029085, 9307042, 9593664 and 27 more]; ARFGAP1 [PMID 1708307, 8125934, 8316840, 8903320, 9115251, 9388229 and 14 more]; BRK1, CYFIP2, NCKAP1, WASF2 [PMID 1374684, 1381348, 1652056, 2466336, 2833705, 7543144 and 159 more]; BTK [PMID 1374684, 1381348, 1652056, 1708307, 2466336, 2833705 and 166 more]; CALM1, CALM2, CALM3 [PMID 1708307, 1883394, 8125934, 8316840, 8903320, 9115251 and 31 more]; CHN2 [PMID 1708307, 8125934, 8316840, 8903320, 9115251, 9398617 and 17 more]; CYTH1 [PMID 1652056, 7982920, 8052307, 9029085, 9072969, 9307042 and 25 more]; CYTH2 [PMID 1652056, 7982920, 8052307, 9029085, 9072969, 9307042 and 27 more]; CYTH3 [PMID 1652056, 7982920, 8052307, 9029085, 9072969, 9307042 and 28 more]; DOK1 [PMID 1652056, 7982920, 8052307, 9029085, 9307042, 9593664 and 26 more]; EPS8 [PMID 1652056, 7982920, 8052307, 9029085, 9307042, 9593664 and 29 more]; GAB1 [PMID 1374684, 1381348, 1652056, 2466336, 2833705, 7543144 and 147 more]; GSN [PMID 1652056, 7982920, 8052307, 8744948, 9029085, 9307042 and 24 more]; HRAS [PMID 1379346, 1460037, 1532814, 1549362, 1652056, 1708307 and 110 more]; ITK [PMID 1374684, 1381348, 1652056, 2466336, 2833705, 7524075 and 162 more]; KRAS [PMID 1460037, 1532814, 1708307, 8125934, 8316840, 8903320 and 21 more]; MTOR [PMID 1652056, 7982920, 8052307, 9029085, 9307042, 9593664 and 27 more]; NFATC2 [PMID 1708307, 1883394, 8125934, 8316840, 8903320, 9115251 and 32 more]; NRAS [PMID 1379346, 1460037, 1532814, 1708307, 8125934, 8316840 and 29 more]; PDPK1 [PMID 1374684, 1381348, 1652056, 2466336, 2833705, 7543144 and 146 more]; PIK3CA [PMID 1652056, 7544353, 7629060, 7982920, 8034624, 8034711 and 38 more]; PRKCA [PMID 1708307, 1883394, 8125934, 8316840, 8319594, 8486706 and 37 more].
LCK changes the state of PRKCB [PMID 1708307, 1883394, 7737351, 8125934, 8316840, 8319594 and 34 more]; PRKCD [PMID 1708307, 1883394, 7935392, 8125934, 8316840, 8319594 and 38 more]; PRKCE [PMID 1708307, 7737351, 8125934, 8316840, 8319594, 8486706 and 20 more]; PRKCG [PMID 1708307, 1883394, 8125934, 8316840, 8319594, 8903320 and 31 more]; PRKCH [PMID 1708307, 8125934, 8316840, 8319594, 8903320, 9115251 and 14 more]; PRKCQ [PMID 1708307, 3919143, 8125934, 8316840, 8319594, 8903320 and 24 more]; PRRT2 [PMID 1708307, 1883394, 8125934, 8316840, 8903320, 9115251 and 30 more]; RAC1 [PMID 1374684, 1381348, 1652056, 2466336, 2833705, 7543144 and 207 more]; RASGRP1 [PMID 1708307, 8125934, 8316840, 8903320, 9115251, 9398617 and 15 more]; RASGRP2 [PMID 1708307, 1883394, 8125934, 8316840, 8903320, 9115251 and 30 more]; RRAS [PMID 1708307, 7997267, 8125934, 8316840, 8903320, 9032297 and 26 more]; SGK1 [PMID 1652056, 7982920, 8052307, 9029085, 9307042, 9593664 and 25 more]; SOS1 [PMID 1374684, 1381348, 1652056, 1708307, 2466336, 2833705 and 177 more]; TRPC3 [PMID 1708307, 8125934, 8316840, 8903320, 9115251, 9398617 and 14 more]; VAV2 [PMID 1374684, 1381348, 1652056, 1708307, 2466336, 2833705 and 163 more].
LCP2 changes the state of ABI1 [PMID 1652056, 7982920, 8052307, 9029085, 9307042, 9593664 and 38 more]; ABI2, WASF1 [PMID 1652056, 7982920, 8052307, 9029085, 9307042, 9593664 and 25 more]; ADAP1 [PMID 1652056, 7982920, 8052307, 9029085, 9307042, 9593664 and 24 more]; AKT1 [PMID 1652056, 7637810, 7982920, 8052307, 8524413, 8617294 and 63 more]; AKT2, AKT3 [PMID 1652056, 7982920, 8052307, 9029085, 9307042, 9512493 and 24 more]; APC, ARHGEF4 [PMID 1652056, 7982920, 8052307, 9029085, 9307042, 9593664 and 24 more]; ARAP3 [PMID 1652056, 7982920, 8052307, 9029085, 9307042, 9593664 and 24 more]; ARF6 [PMID 1652056, 7982920, 8052307, 9029085, 9307042, 9593664 and 27 more]; ARFGAP1 [PMID 1708307, 8125934, 8316840, 8903320, 9115251, 9388229 and 15 more]; BRK1, CYFIP2, NCKAP1 [PMID 1652056, 7982920, 8052307, 9029085, 9307042, 9593664 and 35 more]; BTK, ITK [PMID 1652056, 7518558, 7982920, 8052307, 8629002, 8630736 and 29 more]; CALM1, CALM2, CALM3 [PMID 1708307, 8125934, 8316840, 8903320, 9115251, 9398617 and 17 more]; CHN2 [PMID 1708307, 8125934, 8316840, 8903320, 9115251, 9398617 and 15 more]; CYTH1 [PMID 1652056, 7982920, 8052307, 9029085, 9072969, 9307042 and 25 more]; CYTH2 [PMID 1652056, 7982920, 8052307, 9029085, 9072969, 9307042 and 27 more]; CYTH3 [PMID 1652056, 7982920, 8052307, 9029085, 9072969, 9307042 and 28 more]; DOK1 [PMID 1652056, 7982920, 8052307, 9029085, 9307042, 9593664 and 25 more]; EPS8, SOS1 [PMID 1652056, 7982920, 8052307, 9029085, 9307042, 9593664 and 29 more]; GAB1 [PMID 1652056, 7982920, 8052307, 9029085, 9307042, 9593664 and 28 more]; GSN [PMID 1652056, 7982920, 8052307, 8744948, 9029085, 9307042 and 24 more]; HRAS [PMID 1379346, 1549362, 1652056, 1708307, 2116237, 2121370 and 106 more]; KRAS [PMID 1708307, 8125934, 8316840, 8903320, 9115251, 9398617 and 17 more]; MTOR [PMID 1652056, 7982920, 8052307, 9029085, 9307042, 9593664 and 27 more]; NFATC2 [PMID 1708307, 8125934, 8316840, 8903320, 9115251, 9398617 and 15 more]; NRAS [PMID 1379346, 1708307, 8125934, 8316840, 8903320, 9115251 and 25 more]; PDPK1 [PMID 1652056, 7982920, 8052307, 9029085, 9307042, 9593664 and 25 more]; PIK3CA [PMID 1652056, 7982920, 8052307, 9029085, 9307042, 9593664 and 23 more]; PRKCA [PMID 1708307, 7612269, 8034732, 8125934, 8316840, 8319594 and 29 more]; PRKCB [PMID 1708307, 7612269, 8034732, 8125934, 8316840, 8319594 and 23 more]; PRKCD [PMID 1708307, 7499357, 7612269, 7935392, 8034732, 8125934 and 37 more].
LYN changes the state of ARFGAP1 [PMID 1319997, 1708307, 2558572, 3144974, 8125934, 8316840 and 21 more]; CALM1, CALM2, CALM3 [PMID 1319997, 1708307, 2558572, 3144974, 8125934, 8316840 and 23 more]; CHN2 [PMID 1319997, 1708307, 2558572, 3144974, 8125934, 8316840 and 21 more]; HRAS [PMID 1319997, 1371879, 1377053, 1379346, 1569084, 1708307 and 150 more]; KRAS [PMID 1319997, 1371879, 1377053, 1569084, 1708307, 1721591 and 130 more]; NFATC2 [PMID 1319997, 1708307, 2558572, 3144974, 8125934, 8316840 and 21 more]; NRAS [PMID 1319997, 1371879, 1377053, 1379346, 1569084, 1708307 and 134 more]; PRKCA [PMID 1319997, 1334462, 1708307, 2196173, 2558572, 3144974 and 38 more]; PRKCB [PMID 1319997, 1334462, 1708307, 2196173, 2558572, 3144974 and 32 more]; PRKCD [PMID 1319997, 1334462, 1708307, 2196173, 2558572, 3144974 and 47 more]; PRKCE [PMID 1319997, 1334462, 1708307, 2196173, 2558572, 3144974 and 37 more]; PRKCG [PMID 1319997, 1708307, 2558572, 3144974, 8125934, 8316840 and 23 more]; PRKCH [PMID 1319997, 1708307, 2558572, 3144974, 8125934, 8316840 and 21 more]; PRKCQ [PMID 1319997, 1334462, 1708307, 2196173, 2558572, 3144974 and 39 more]; PRRT2 [PMID 1319997, 1708307, 2558572, 3144974, 8125934, 8316840 and 22 more]; RASGRP1 [PMID 1319997, 1334462, 1708307, 2196173, 2558572, 3144974 and 33 more]; RASGRP2 [PMID 1319997, 1334462, 1708307, 2196173, 2558572, 3144974 and 33 more]; RRAS [PMID 1319997, 1708307, 2558572, 3144974, 8125934, 8316840 and 29 more]; TRPC3 [PMID 1319997, 1334462, 1708307, 2196173, 2558572, 3144974 and 31 more].
MMP2 changes the state of HBEGF [PMID 9395517, 11825873, 12421825, 14764897, 17525128, 19138696].
MMP9 changes the state of HBEGF [PMID 9395517, 11825873, 12421825, 14764897, 16687414, 17525128 and 1 more].
NRAS changes the state of ABI1 [PMID 1652056, 7982920, 8052307, 9029085, 9307042, 9593664 and 38 more]; ABI2, WASF1 [PMID 1652056, 7982920, 8052307, 9029085, 9307042, 9593664 and 25 more]; ADAP1 [PMID 1652056, 7982920, 8052307, 9029085, 9307042, 9593664 and 24 more]; AKT1 [PMID 1652056, 7637810, 7982920, 8052307, 8524413, 8617294 and 63 more]; AKT2, AKT3 [PMID 1652056, 7982920, 8052307, 9029085, 9307042, 9512493 and 24 more]; APC, ARHGEF4 [PMID 1652056, 7982920, 8052307, 9029085, 9307042, 9593664 and 24 more]; ARAP3 [PMID 1652056, 7982920, 8052307, 9029085, 9307042, 9593664 and 24 more]; ARF6 [PMID 1652056, 7982920, 8052307, 9029085, 9307042, 9593664 and 27 more]; BRK1, CYFIP2, NCKAP1 [PMID 1652056, 7982920, 8052307, 9029085, 9307042, 9593664 and 35 more]; BTK, ITK [PMID 1652056, 7982920, 8052307, 9029085, 9307042, 9326591 and 24 more]; CYTH1 [PMID 1652056, 7982920, 8052307, 9029085, 9072969, 9307042 and 25 more]; CYTH2 [PMID 1652056, 7982920, 8052307, 9029085, 9072969, 9307042 and 27 more]; CYTH3 [PMID 1652056, 7982920, 8052307, 9029085, 9072969, 9307042 and 28 more]; DOK1 [PMID 1652056, 7982920, 8052307, 9029085, 9307042, 9593664 and 25 more]; EPS8, SOS1 [PMID 1652056, 7982920, 8052307, 9029085, 9307042, 9593664 and 29 more]; GAB1 [PMID 1652056, 7982920, 8052307, 9029085, 9307042, 9593664 and 28 more]; GSN [PMID 1652056, 7982920, 8052307, 8744948, 9029085, 9307042 and 24 more]; HRAS [PMID 1549362, 1652056, 2116237, 2121370, 2833817, 7637787 and 55 more]; MTOR [PMID 1652056, 7982920, 8052307, 9029085, 9307042, 9593664 and 27 more]; PDPK1 [PMID 1652056, 7982920, 8052307, 9029085, 9307042, 9593664 and 25 more]; PIK3CA [PMID 1652056, 7982920, 8052307, 9029085, 9307042, 9593664 and 23 more]; RAC1 [PMID 1652056, 7627555, 7982920, 8052307, 9029085, 9307042 and 67 more]; RHOA [PMID 10769020, 11336673, 11870224, 12356866, 12775584, 14528298 and 3 more]; SGK1 [PMID 1652056, 7982920, 8052307, 9029085, 9307042, 9593664 and 25 more]; VAV2 [PMID 1652056, 7982920, 8052307, 9029085, 9307042, 9438848 and 25 more]; WASF2 [PMID 1652056, 7982920, 8052307, 9029085, 9307042, 9593664 and 34 more].
PDGFB changes the state of ABI1 [PMID 1374684, 1381348, 1652056, 2466336, 2833705, 7543144 and 163 more]; ABI2, WASF1 [PMID 1374684, 1381348, 1652056, 2466336, 2833705, 7543144 and 151 more]; ADAP1 [PMID 1652056, 7982920, 8052307, 9029085, 9307042, 9593664 and 24 more]; AKT1 [PMID 1374684, 1381348, 1652056, 2466336, 2833705, 7543144 and 185 more]; AKT2 [PMID 1374684, 1381348, 1652056, 2466336, 2833705, 7543144 and 149 more]; AKT3 [PMID 1374684, 1381348, 1652056, 2466336, 2833705, 7543144 and 144 more]; APC, ARHGEF4 [PMID 1652056, 7982920, 8052307, 9029085, 9307042, 9593664 and 24 more]; ARAP3 [PMID 1652056, 7982920, 8052307, 9029085, 9307042, 9593664 and 24 more]; ARF6 [PMID 1652056, 7982920, 8052307, 9029085, 9307042, 9593664 and 27 more]; ARFGAP1 [PMID 1708307, 8125934, 8316840, 8903320, 9115251, 9388229 and 14 more]; BRK1, CYFIP2, NCKAP1, WASF2 [PMID 1374684, 1381348, 1652056, 2466336, 2833705, 7543144 and 159 more]; BTK [PMID 1374684, 1381348, 1652056, 2466336, 2833705, 7543144 and 159 more]; CALM1 [PMID 1708307, 8125934, 8316840, 8903320, 9115251, 9398617 and 19 more]; CALM2, CALM3 [PMID 1708307, 8125934, 8316840, 8903320, 9115251, 9398617 and 16 more]; CHN2 [PMID 1708307, 8125934, 8316840, 8903320, 9115251, 9398617 and 14 more]; CYTH1 [PMID 1652056, 7982920, 8052307, 9029085, 9072969, 9307042 and 25 more]; CYTH2 [PMID 1652056, 7982920, 8052307, 9029085, 9072969, 9307042 and 27 more]; CYTH3 [PMID 1652056, 7982920, 8052307, 9029085, 9072969, 9307042 and 28 more]; DOK1 [PMID 1652056, 7982920, 8052307, 9029085, 9307042, 9593664 and 26 more]; EPS8 [PMID 1652056, 7982920, 8052307, 9029085, 9307042, 9593664 and 29 more]; GAB1 [PMID 1374684, 1381348, 1652056, 2466336, 2833705, 7543144 and 147 more]; GSN [PMID 1652056, 7982920, 8052307, 8744948, 9029085, 9307042 and 24 more]; HRAS [PMID 1371879, 1377053, 1379346, 1549362, 1569084, 1652056 and 212 more]; ITK [PMID 1374684, 1381348, 1652056, 2466336, 2833705, 7543144 and 147 more]; KRAS [PMID 1371879, 1377053, 1569084, 1708307, 1721591, 1898771 and 128 more]; MTOR [PMID 1652056, 7982920, 8052307, 9029085, 9307042, 9593664 and 27 more]; NFATC2 [PMID 1708307, 8125934, 8316840, 8903320, 9115251, 9398617 and 14 more]; NRAS [PMID 1371879, 1377053, 1379346, 1569084, 1708307, 1721591 and 136 more]; PDPK1 [PMID 1374684, 1381348, 1652056, 2466336, 2833705, 7543144 and 146 more]; PIK3CA [PMID 1652056, 7637810, 7982920, 8052307, 8086421, 8090789 and 32 more].
PDGFB changes the state of PRKCA [PMID 1708307, 8125934, 8316840, 8319594, 8486706, 8903320 and 22 more]; PRKCB, PRKCG [PMID 1708307, 8125934, 8316840, 8319594, 8903320, 9115251 and 16 more]; PRKCD [PMID 1708307, 7935392, 8125934, 8316840, 8319594, 8903320 and 20 more]; PRKCE [PMID 1708307, 7737351, 8125934, 8316840, 8319594, 8486706 and 20 more]; PRKCH [PMID 1708307, 8125934, 8316840, 8319594, 8903320, 9115251 and 14 more]; PRKCQ [PMID 1708307, 3919143, 8125934, 8316840, 8319594, 8903320 and 20 more]; PRRT2 [PMID 1708307, 8125934, 8316840, 8903320, 9115251, 9398617 and 15 more]; RAC1 [PMID 1374684, 1381348, 1652056, 2466336, 2833705, 7543144 and 254 more]; RASGRP1 [PMID 1708307, 8125934, 8316840, 8903320, 9115251, 9398617 and 15 more]; RASGRP2 [PMID 1708307, 8125934, 8316840, 8903320, 9115251, 9398617 and 15 more]; RRAS [PMID 1708307, 8125934, 8316840, 8903320, 9115251, 9228027 and 22 more]; SGK1 [PMID 1652056, 7982920, 8052307, 9029085, 9307042, 9593664 and 25 more]; SOS1 [PMID 1374684, 1381348, 1652056, 2466336, 2833705, 7543144 and 167 more]; TRPC3 [PMID 1708307, 8125934, 8316840, 8903320, 9115251, 9398617 and 14 more]; VAV2 [PMID 1374684, 1381348, 1652056, 2466336, 2833705, 7543144 and 155 more].
PDGFRB changes the state of ABI1 [PMID 1374684, 1381348, 1652056, 2466336, 2833705, 7543144 and 163 more]; ABI2, WASF1 [PMID 1374684, 1381348, 1652056, 2466336, 2833705, 7543144 and 151 more]; ADAP1 [PMID 1652056, 7982920, 8052307, 9029085, 9307042, 9593664 and 24 more]; AKT1 [PMID 1374684, 1381348, 1652056, 2466336, 2833705, 7543144 and 188 more]; AKT2 [PMID 1374684, 1381348, 1652056, 2466336, 2833705, 7543144 and 152 more]; AKT3 [PMID 1374684, 1381348, 1652056, 2466336, 2833705, 7543144 and 147 more]; APC, ARHGEF4 [PMID 1652056, 7982920, 8052307, 9029085, 9307042, 9593664 and 24 more]; ARAP3 [PMID 1652056, 7982920, 8052307, 9029085, 9307042, 9593664 and 24 more]; ARF6 [PMID 1652056, 7982920, 8052307, 9029085, 9307042, 9593664 and 27 more]; ARFGAP1 [PMID 1708307, 8125934, 8316840, 8903320, 9115251, 9388229 and 14 more]; BRK1, CYFIP2, NCKAP1, WASF2 [PMID 1374684, 1381348, 1652056, 2466336, 2833705, 7543144 and 159 more]; BTK [PMID 1374684, 1381348, 1652056, 2466336, 2833705, 7543144 and 159 more]; CALM1, CALM2, CALM3 [PMID 1708307, 8125934, 8316840, 8903320, 9115251, 9398617 and 16 more]; CHN2 [PMID 1708307, 8125934, 8316840, 8903320, 9115251, 9398617 and 14 more]; CYTH1 [PMID 1652056, 7982920, 8052307, 9029085, 9072969, 9307042 and 25 more]; CYTH2 [PMID 1652056, 7982920, 8052307, 9029085, 9072969, 9307042 and 27 more]; CYTH3 [PMID 1652056, 7982920, 8052307, 9029085, 9072969, 9307042 and 28 more]; DOK1 [PMID 1652056, 7982920, 8052307, 9029085, 9307042, 9593664 and 26 more]; EPS8 [PMID 1652056, 7982920, 8052307, 9029085, 9307042, 9593664 and 29 more]; GAB1 [PMID 1374684, 1381348, 1652056, 2466336, 2833705, 7543144 and 147 more]; GSN [PMID 1652056, 7982920, 8052307, 8744948, 9029085, 9307042 and 24 more]; HRAS [PMID 1371879, 1377053, 1379346, 1549362, 1569084, 1652056 and 214 more]; ITK [PMID 1374684, 1381348, 1652056, 2466336, 2833705, 7543144 and 147 more]; KRAS [PMID 1371879, 1377053, 1569084, 1708307, 1721591, 1898771 and 128 more]; MTOR [PMID 1652056, 7982920, 8052307, 9029085, 9307042, 9593664 and 27 more]; NFATC2 [PMID 1708307, 8125934, 8316840, 8903320, 9115251, 9398617 and 14 more]; NRAS [PMID 1371879, 1377053, 1379346, 1569084, 1708307, 1721591 and 136 more]; PDPK1 [PMID 1374684, 1381348, 1652056, 2466336, 2833705, 7543144 and 146 more]; PIK3CA [PMID 1652056, 7637810, 7982920, 8052307, 8086421, 8090789 and 32 more]; PRKCA [PMID 1708307, 8125934, 8316840, 8319594, 8486706, 8903320 and 22 more].
PDGFRB changes the state of PRKCB, PRKCG [PMID 1708307, 8125934, 8316840, 8319594, 8903320, 9115251 and 16 more]; PRKCD [PMID 1708307, 7935392, 8125934, 8316840, 8319594, 8903320 and 20 more]; PRKCE [PMID 1708307, 7737351, 8125934, 8316840, 8319594, 8486706 and 20 more]; PRKCH [PMID 1708307, 8125934, 8316840, 8319594, 8903320, 9115251 and 14 more]; PRKCQ [PMID 1708307, 3919143, 8125934, 8316840, 8319594, 8903320 and 20 more]; PRRT2 [PMID 1708307, 8125934, 8316840, 8903320, 9115251, 9398617 and 15 more]; RAC1 [PMID 1374684, 1381348, 1652056, 2466336, 2833705, 7543144 and 254 more]; RASGRP1 [PMID 1708307, 8125934, 8316840, 8903320, 9115251, 9398617 and 15 more]; RASGRP2 [PMID 1708307, 8125934, 8316840, 8903320, 9115251, 9398617 and 15 more]; RRAS [PMID 1708307, 8125934, 8316840, 8903320, 9115251, 9228027 and 22 more]; SGK1 [PMID 1652056, 7982920, 8052307, 9029085, 9307042, 9593664 and 25 more]; SOS1 [PMID 1374684, 1381348, 1652056, 2466336, 2833705, 7543144 and 167 more]; TRPC3 [PMID 1708307, 8125934, 8316840, 8903320, 9115251, 9398617 and 14 more]; VAV2 [PMID 1374684, 1381348, 1652056, 2466336, 2833705, 7543144 and 155 more].
PELP1 changes the state of ABI1 [PMID 1652056, 7982920, 8052307, 9029085, 9307042, 9593664 and 38 more]; ABI2, WASF1 [PMID 1652056, 7982920, 8052307, 9029085, 9307042, 9593664 and 25 more]; ADAP1 [PMID 1652056, 7982920, 8052307, 9029085, 9307042, 9593664 and 24 more]; AKT1 [PMID 1652056, 7637810, 7982920, 8052307, 8524413, 8617294 and 63 more]; AKT2, AKT3 [PMID 1652056, 7982920, 8052307, 9029085, 9307042, 9512493 and 24 more]; APC, ARHGEF4 [PMID 1652056, 7982920, 8052307, 9029085, 9307042, 9593664 and 24 more]; ARAP3 [PMID 1652056, 7982920, 8052307, 9029085, 9307042, 9593664 and 24 more]; ARF6 [PMID 1652056, 7982920, 8052307, 9029085, 9307042, 9593664 and 27 more]; BRK1, CYFIP2, NCKAP1 [PMID 1652056, 7982920, 8052307, 9029085, 9307042, 9593664 and 35 more]; BTK, ITK [PMID 1652056, 7982920, 8052307, 9029085, 9307042, 9326591 and 24 more]; CYTH1 [PMID 1652056, 7982920, 8052307, 9029085, 9072969, 9307042 and 25 more]; CYTH2 [PMID 1652056, 7982920, 8052307, 9029085, 9072969, 9307042 and 27 more]; CYTH3 [PMID 1652056, 7982920, 8052307, 9029085, 9072969, 9307042 and 28 more]; DOK1 [PMID 1652056, 7982920, 8052307, 9029085, 9307042, 9593664 and 25 more]; EPS8, SOS1 [PMID 1652056, 7982920, 8052307, 9029085, 9307042, 9593664 and 29 more]; GAB1 [PMID 1652056, 7982920, 8052307, 9029085, 9307042, 9593664 and 28 more]; GSN [PMID 1652056, 7982920, 8052307, 8744948, 9029085, 9307042 and 24 more]; HRAS [PMID 1379346, 1549362, 1652056, 2116237, 2121370, 2833817 and 84 more]; IGF1, IGF1R [PMID 10749889, 14764897]; MTOR [PMID 1652056, 7982920, 8052307, 9029085, 9307042, 9593664 and 27 more]; PDPK1 [PMID 1652056, 7982920, 8052307, 9029085, 9307042, 9593664 and 25 more]; PIK3CA [PMID 1652056, 7982920, 8052307, 9029085, 9307042, 9593664 and 23 more]; RAC1 [PMID 1652056, 7627555, 7982920, 8052307, 9029085, 9307042 and 67 more]; SGK1 [PMID 1652056, 7982920, 8052307, 9029085, 9307042, 9593664 and 25 more]; VAV2 [PMID 1652056, 7982920, 8052307, 9029085, 9307042, 9438848 and 25 more]; WASF2 [PMID 1652056, 7982920, 8052307, 9029085, 9307042, 9593664 and 34 more].
PIK3CA changes the state of ABI1 [PMID 1374684, 1381348, 1652056, 2466336, 2833705, 7543144 and 164 more]; ABI2, WASF1 [PMID 1374684, 1381348, 1652056, 2466336, 2833705, 7543144 and 152 more]; ADAP1 [PMID 1652056, 7982920, 8052307, 8744948, 9029085, 9307042 and 26 more]; AKT1 [PMID 1374684, 1381348, 1652056, 2466336, 2833705, 7543144 and 701 more]; AKT2 [PMID 1374684, 1381348, 1652056, 2466336, 2833705, 7543144 and 152 more]; AKT3 [PMID 1374684, 1381348, 1652056, 2466336, 2833705, 7543144 and 145 more]; APC, ARHGEF4 [PMID 1652056, 7982920, 8052307, 8744948, 9029085, 9307042 and 26 more]; ARAP3 [PMID 1652056, 7982920, 8052307, 8744948, 9029085, 9307042 and 26 more]; ARF6 [PMID 1652056, 7982920, 8052307, 8744948, 9029085, 9307042 and 40 more]; BRK1, CYFIP2, NCKAP1, WASF2 [PMID 1374684, 1381348, 1652056, 2466336, 2833705, 7543144 and 160 more]; BTK [PMID 1374684, 1381348, 1652056, 2466336, 2833705, 7543144 and 164 more]; CYTH1 [PMID 1652056, 7982920, 8052307, 8744948, 9029085, 9072969 and 27 more]; CYTH2 [PMID 1652056, 7982920, 8052307, 8744948, 9029085, 9072969 and 29 more]; CYTH3 [PMID 1652056, 7982920, 8052307, 8744948, 9029085, 9072969 and 30 more]; DOK1 [PMID 1652056, 7982920, 8052307, 8744948, 9029085, 9307042 and 27 more]; EPS8 [PMID 1652056, 7982920, 8052307, 8744948, 9029085, 9307042 and 31 more]; GAB1 [PMID 1374684, 1381348, 1652056, 2466336, 2833705, 7543144 and 148 more]; GSN [PMID 1652056, 7982920, 8052307, 8744948, 9029085, 9307042 and 25 more]; HRAS [PMID 1549362, 1652056, 2116237, 2121370, 2833817, 7637787 and 57 more]; ITK [PMID 1374684, 1381348, 1652056, 2466336, 2833705, 7543144 and 148 more]; MTOR [PMID 1652056, 7982920, 8052307, 8744948, 9029085, 9307042 and 29 more]; PDPK1 [PMID 1374684, 1381348, 1652056, 2466336, 2833705, 7543144 and 148 more]; RAC1 [PMID 1374684, 1381348, 1652056, 2466336, 2833705, 7543144 and 277 more]; SGK1 [PMID 1652056, 7982920, 8052307, 8744948, 9029085, 9307042 and 27 more]; SOS1 [PMID 1374684, 1381348, 1652056, 2466336, 2833705, 7543144 and 168 more]; VAV2 [PMID 1374684, 1381348, 1652056, 2466336, 2833705, 7543144 and 157 more].


Pathway: Plasma membrane estrogen receptor signaling